An enzyme

The enzyme described above: 2,4-dichlorophenoxyacetate dioxygenase
EC 1.14.11.83
Also called: tfdA (gene name)

## Orthologs
  2,4-dichlorophenoxyacetate dioxygenase (tfdA, K06912)
